Design and application of scaffold RNAs controlling both genomic target sequence and regulatory function
Design principles for nuclease-deficient CRISPR-based transcriptional regulators. Michael K Jensen. FEMS Yeast Res. 2018 Jun;18(4):foy039. PMC5932555, F2

Design and application of scaffold RNAs controlling both genomic target sequence and regulatory function. (a) Five examples of scaffold RNAs (scRNAs) used in yeast. ScRNAs are engineered gRNAs with protein-interacting RNA aptamers. The protein and aptamer are collectively referred to RNA-binding modules. The aptamer-binding protein MCP, PCP and COM interact in an orthogonal manner with the aptamers MS2, PP7 and com, respectively. MCP, PCP and COM can be fused to activation or repression domains, thereby enabling scRNAs to specify genome target locus and regulatory function. (b) An example illustrating single-cell reprogramming of the expression of three genes encoding part of the violacein biosynthetic pathway. (c) An example illustrating single-cell reprogramming of the expression of three genes encoding proteins regulating metabolic flux through the mevalonate and carotenoid pathways.

Automatic matches of the figure's words to Homo sapiens gene names (unchecked): MXI1, MS2, CP
